Translesion synthesis by DNA polymerases bypassing lesion on DNA template

Organism: Gallus gallus
Source: Reactome R-GGA-353496; GO: translesion synthesis (GO:0019985)

Unpaired DNA damage or damage that, is improperly repaired by excision repair pathways often blocks replication, leading to lesions such as breaks and gaps on the daughter molecules. These lesions may be processed by either homologous recombination (HR) repair or translesion DNA synthesis (TLS).

Part of: DNA damage bypass
Contains the pathways:
- Translesion synthesis by Pol eta
- Translesion synthesis by Pol zeta
- Translesion synthesis by Pol kappa

Members (sub-pathways included) (5): DINB1, MAD2L2, REV1, Unknown, pol eta